Ligand: Q31094
Organism: Mus musculus

Receptors in cell-cell communication lists:
1. Cd4 (T-cell surface glycoprotein CD4): listed by OmniPath ligrecextra; stimulation